One subsystem of OptFlux repository model iTO977, a genome-scale metabolic model of Saccharomyces cerevisiae S288C: 17 reactions and 16 genes.

- (S)-1-pyrroline-5-carboxylate_C5H7NO2 + NAD(+)_C21H27N7O14P2 => glutamate_C5H9NO4 + NADH_C21H29N7O14P2 in the mitochondrion. Hypothetical enzyme, no gene assigned.
- UTP_C9H15N2O15P3 + N-acetyl-D-glucosamine 1-phosphate_C8H16NO9P <=> diphosphate_H4O7P2 + UDP-N-acetyl-D-galactosamine_C17H27N3O17P2 in the cytoplasm. UDP-N-acetylglucosamine pyrophosphorylase (EC 2.7.7.23), encoded by QRI1.
- UDP-N-acetyl-D-galactosamine_C17H27N3O17P2 => chitin + UDP_C9H14N2O12P2 in the cytoplasm. Chitin synthase 1 (EC 2.4.1.16), encoded by (CHS3 or CHS2) or CHS1.
- L-glutamate 5-semialdehyde_C5H9NO3 + NADP(+)_C21H28N7O17P3 => NADPH_C21H30N7O17P3 + glutamate_C5H9NO4 in the mitochondrion. Delta-1-pyrroline-5-carboxylate dehydrogenase, mitochondrial (EC 1.5.1.12), encoded by PUT2.
- N-acetyl-D-glucosamine 1-phosphate_C8H16NO9P <=> N-acetyl-D-glucosamine 6-phosphate_C8H16NO9P in the cytoplasm. Phosphoacetylglucosamine mutase (EC 5.4.2.3), encoded by PCM1.
- D-glucosamine 6-phosphate_C6H14NO8P + acetyl-CoA_C23H38N7O17P3S <=> N-acetyl-D-glucosamine 6-phosphate_C8H16NO9P + coenzyme A_C21H36N7O16P3S in the cytoplasm. Glucosamine 6-phosphate N-acetyltransferase (EC 2.3.1.4), encoded by GNA1.
- 2-oxoglutarate_C5H6O5 + NH3_H3N + NADPH_C21H30N7O17P3 => NADP(+)_C21H28N7O17P3 + L-glutamate_C5H9NO4 in the cytoplasm. NADP-specific glutamate dehydrogenase 1 (EC 1.4.1.4), encoded by GDH3 or GDH1.
- NAD(+)_C21H27N7O14P2 + L-glutamate_C5H9NO4 => 2-oxoglutarate_C5H6O5 + NADH_C21H29N7O14P2 + NH3_H3N in the cytoplasm. NAD-specific glutamate dehydrogenase (EC 1.4.1.2), encoded by GDH2.
- L-glutamine_C5H10N2O3 + 2-oxoglutarate_C5H6O5 + NADH_C21H29N7O14P2 => NAD(+)_C21H27N7O14P2 + 2 L-glutamate_C5H9NO4 in the cytoplasm. Glutamate synthase [NADH] (EC 1.4.1.14), encoded by GLT1.
- L-glutamate_C5H9NO4 => CO2_CO2 + gamma-aminobutyrate_C4H9NO2 in the cytoplasm. Glutamate decarboxylase (EC 4.1.1.15), encoded by GAD1.
- 2-oxoglutarate_C5H6O5 + gamma-aminobutyrate_C4H9NO2 => L-glutamate_C5H9NO4 + succinate semialdehyde_C4H6O3 in the cytoplasm. 4-aminobutyrate aminotransferase (EC 2.6.1.19), encoded by UGA1.
- L-glutamate_C5H9NO4 + ATP_C10H16N5O13P3 + NH3_H3N => L-glutamine_C5H10N2O3 + phosphate_H3O4P + ADP_C10H15N5O10P2 in the cytoplasm. Glutamine synthetase (EC 6.3.1.2), encoded by GLN1.
- L-glutamine_C5H10N2O3 => L-glutamate_C5H9NO4 + NH3_H3N in the cytoplasm. Glutaminase A (EC 3.5.1.2), no gene assigned.
- L-glutamine_C5H10N2O3 + beta-D-fructofuranose 6-phosphate_C6H13O9P => D-glucosamine 6-phosphate_C6H14NO8P + L-glutamate_C5H9NO4 in the cytoplasm. Glucosamine--fructose-6-phosphate aminotransferase [isomerizing] (EC 2.6.1.16), encoded by GFA1.
- D-glucosamine 6-phosphate_C6H14NO8P => NH3_H3N + beta-D-fructofuranose 6-phosphate_C6H13O9P in the cytoplasm. Glucosamine-6-phosphate deaminase (EC 5.3.1.10), no gene assigned.
- D-glucosamine 6-phosphate_C6H14NO8P <=> D-glucosamine 1-phosphate_C6H14NO8P in the cytoplasm. Phosphoacetylglucosamine mutase (EC 5.4.2.3), encoded by PCM1.
- NADP(+)_C21H28N7O17P3 + succinate semialdehyde_C4H6O3 => succinate_C4H6O4 + NADPH_C21H30N7O17P3 in the cytoplasm. Succinate-semialdehyde dehydrogenase [NADP+] (EC 1.2.1.16), encoded by UGA2.

Genes: GDH3, GDH1, GDH2, CHS3, CHS2, CHS1, UGA2, GAD1, QRI1, GNA1, GFA1, PUT2, GLT1, GLN1, UGA1, PCM1

Subsystem: Glutamate metabolism (aminosugars metabolism)